INT 131
Rattus norvegicus, Comparative Toxicogenomics Database, MeSH C541917

Interactions in context:
- INT 131 inhibits the reaction [LEPR protein affects the expression of INS1 protein] (PMID 19452630)

Effects on cell and tissue processes:
- INT 131 inhibits the reaction [LEPR protein affects triglyceride biosynthetic process], in Blood (PMID 19452630)
